Pathway figure: IRAK1 in the metastatic cascade
Paper: Interleukin-1 Receptor-Associated Kinase 1 in Cancer Metastasis and Therapeutic Resistance: Mechanistic Insights and Translational Advances. Mariana K. Najjar, et al. Cells. 2024 Oct;13(20). PMC11506742, F2
Possible Homo sapiens genes, matched automatically to the figure's text: IRAK1, CXCL1, CDH2, CDK1, CDC45, CDC7, MCM2, TNF, IL10, CCL20, CCL5, VCAM1, ICAM1, TAM

Caption: Roles of IRAK1 in the metastatic cascade. (1) IRAK1 regulates the epithelial–mesenchymal transition. It upregulates the expression of mesenchymal markers (N-cadherin, vimentin, and snail), along with endopeptidases (MMP-2 and MMP-9), for degradation and remodeling of the extracellular matrix (ECM). (2) IRAK1 promotes angiogenesis. It elevates the expression of pro-angiogenic factors (VEGF, CXCL1, and IL-8), and is involved in vascular smooth muscle cell (VSMC) proliferation. (3) IRAK1 facilitates metastatic colonization. It promotes survival through releasing pro-growth cytokines and activating mitotic cell cycle-related factors (CDK1 and Cdc45) and cell division pathway factors (Cdc7 and MCM2). It facilitates the extravasation of circulating tumor cells (CTCs) through upregulating the expression of adhesion molecules (VCAM1 and ICAM1). It supports cell colonization at secondary sites by modulating the TME through the release of pro-growth and pro-survival cytokines, and the promotion of immune evasion. Created with BioRender.com
